Cholesteryl oleate (cpd10340) in ModelSEED biochemistry

formula C45H78O2, charge 0, mass 650.0; SMILES CCCCCCCC/C=C\CCCCCCCC(=O)O[C@H]1CC[C@@]2(C)C(=CC[C@H]3[C@@H]4CC[C@H]([C@H](C)CCCC(C)C)[C@@]4(C)CC[C@@H]32)C1; InChIKey RJECHNNFRHZQKU-RMUVNZEASA-N

Synonyms: (3beta)-cholest-5-en-3-ol, (Z)-9-octadecenoate; (3beta)-cholest-5-en-3-yl (9Z)-octadec-9-enoate; 18:1 Cholesteryl ester; CE(18:1(9Z)); CE(18:1); Cholest-5-en-3-beta-yl oleate; Cholesteryl cis-9-octadecenoate; cholest-5-en-3-yl (9Z)-9-octadecenoate

KEGG C14641; MetaCyc CPD-15951; ChEBI 46898

Formed in:
- Cholesterol + Oleoyl-CoA <=> CoA + Cholesteryl oleate (rxn51390)
- Cholesteryl oleate [inside] <=> Cholesteryl oleate [outside] (rxn51712)
- Cholesterol + 1-Hexadecanoyl-2-(9Z-octadecenoyl)-sn-glycero-3-phosphocholine <=> 1-Palmitoylglycerophosphocholine + Cholesteryl oleate (rxn53503)
- Cholesterol + cis-octadec-9-enoyl-coa <=> CoA + Cholesteryl oleate (rxn59936)
Consumed in:
- H2O + Cholesteryl oleate => H+ + Cholesterol + Oleate (rxn50250)